ZAK: innate immunity interactions
Curated in InnateDB. Organism: Homo sapiens.

MAP2K7 interacts with ZAK (physical association). anti tag coimmunoprecipitation, kidney cell line, PMID 15465036; affinity chromatography technology, PMID 15465036
Phosphorylation of MAP2K7 by ZAK (phosphorylation; ZAK as enzyme, MAP2K7 as enzyme target). in-gel kinase assay, fibroblast, kidney cell line, PMID 11836244
Phosphorylation of MAP2K4 by ZAK (phosphorylation; ZAK as enzyme, MAP2K4 as enzyme target). in-gel kinase assay, fibroblast, kidney cell line, PMID 11836244
Phosphorylation of MAP2K6 by ZAK (phosphorylation; ZAK as enzyme, MAP2K6 as enzyme target). in-gel kinase assay, fibroblast, kidney cell line, PMID 11836244
RPS6KA5 interacts with ZAK (physical association). pull down, epithelial cell, embryonic kidney cell line, PMID 21988832; coimmunoprecipitation, epithelial cell, embryonic kidney cell line, PMID 21988832; affinity chromatography technology, PMID 21988832
YWHAZ interacts with ZAK (physical association). pull down, epithelial cell, embryonic kidney cell line, PMID 21988832; coimmunoprecipitation, epithelial cell, embryonic kidney cell line, PMID 21988832; affinity chromatography technology, PMID 21988832
ZAK interacts with ELAVL1 (physical association; ZAK rna). anti bait coimmunoprecipitation, epithelial cell, cervical cancer cell line, PMID 19322201
ZAK interacts with TGFBR1 (physical association). anti tag coimmunoprecipitation, kidney cell line, PMID 15465036; affinity chromatography technology, PMID 15465036